# Capsicum (JP17/USP)
KEGG drug D03374
Also called: Powdered capsicum (JP17); Capsicum (TN)

[Properties]
- Source: Capsicum annuum
- Component: Capsaicin, Dihydrocapsaicin, Carotenoid pigments, Capsanthin, Capsi-amide, Capsianside A, all-trans-beta-Carotene, Capsicoside A, Ascorbic acid, beta Carotene, Abeinine, Betaine, Choline, Lutein, Kryptocapsin, Retinol, Thiamine, Riboflavin

[Efficacy]
- Carminative, Counterirritant, Stomachic

[Classification]
- Therapeutic category of drugs in Japan > 5  Crude drugs and Chinese medicine formulations > 51  Crude drugs > 510  Crude drugs > 5100  Crude drugs
- Risk category of Japanese OTC drugs > Third-class OTC drugs > Crude drugs > Capsicum
- Crude drugs > Dicot plants: asterids > Solanaceae (nightshade family)
- Drugs listed in the Japanese Pharmacopoeia > Crude drugs
- Animal drugs in Japan > 95  Agents for external use > 953  Analgesics, anti-itchings, astringents and antiinflammatory agents > 9536  Stimulants for epidemis

[Comment]
- Solanaceae (nightshade family) Capsicum seed and mature fruit (dried)
- Major component: Capsaicin
- Same as: E00014
- Therapeutic category: 5100
- Product: D03374<JP>

[Cross-references]
- PubChem: 47205831
- » Japanese version   » Back
